Caption: Two conjugation systems and the Apg1 regulatory complex are required for vesicle formation. A: Apg12-Apg5 conjugation. Apg12 is activated by an ubiquitin activating enzyme E1 homologue, Apg7, through the formation of a thioester linkage through a C-terminal glycine of Apg12. The activated Apg12 is then transferred to the E2 enzyme Apg10. Finally, Apg10 transfers Apg12 to Apg5 resulting in the formation of a stable isopeptide bond between Apg12 and an internal lysine residue of Apg5. The Apg12-Apg5 conjugate binds to Apg16. Apg16 undergoes tetramerization resulting in a multi-conjugate complex that is required for autophagosome and Cvt vesicle formation. B: Aut7 lipid conjugation. Prior to Aut7 conjugation, the carboxyl-terminal arginine (R) residue of Aut7 is proteolytically removed by a cysteine protease, Aut2. The exposed glycine (G) residue of Aut7 is activated by the E1-like enzyme Apg7, and subsequently transferred to an E2 enzyme, Aut1. Aut7 is finally conjugated to PE by the formation of an amide bond between PE and Aut7. The resulting Aut7-PE conjugate allows Aut7 to be tightly associated with membrane that is involved in autophagosome and Cvt vesicle formation. A pool of Aut7 is subsequently cleaved from PE by the action of Aut2. C: The Apg1 regulatory complex. The Cvt pathway and autophagy are controlled by nutrient conditions through the Tor pathway. Under nutrient rich conditions, Tor kinase is active, and Apg13 is maintained in a hyperphosphorylated state resulting in a weak association with Apg1 kinase. Apg13 is only required for autophagy and physically associates with Vac8 that is only required for the Cvt pathway. Apg1 kinase also is phosphorylated and physically interacts with the Cvt pathway specific protein Cvt9 and the autophagy specific protein, Apg17. Apg17 associates with 2 additional Cvt specific proteins, Cvt13 and Cvt20, both of which contain PX domains that bind PtdIns()P. The phosphorylation state of Cvt13, Cvt20, and Apg17 is not known. Dephosphorylated Apg13 shows enhanced interaction with Apg1 under starvation conditions. Modified from Khalfan and Klionsky ().
Paper: The Molecular Mechanism of Autophagy. Chao-Wen Wang, et al. Mol Med. 2003 Mar-Apr;9(3-4):65-76. PMC1430730, Figure 7
Pathway figure: Two conjugation systems and the Apg1 regulatory complex are required for vesicle formation
